BioModels BIOMD0000000731: Robertson-Tessi M 2012 A model of tumor Immune interaction

Organism: Homo sapiens
Publication: PMID 22051568
Annotated as: NCIT:C153548, NCIT:C15262, GO:0002419, NCIT:C20453, GO:0071604, NCIT:C12583, NCIT:C126419, NCIT:C12537

Its a mathematical model presenting the interaction between a growing tumor and immune system. Model involves tumor cells, dendritic cell, helper Tcells, regulatory Tcells, effector cells and certain cytokines (e.g. TGFbeta, IL10, IL2 ) produced by these cells. It represent a dynamic regulation of tumor production/killing by different immune cells and cytokines.

Compartments: TumorMicroenv (size 1) NCIT:C94498

Species
- Source: symbol Pool; initial 1; fixed
- Tumorcells: initial 1; EFO:0000616
- Sink: initial 1; fixed
- shortlived_CD8_ETC: symbol sl_CD8_ETC; initial 0; BTO:0000289
- func_CD8_ETC: initial 1e-05; BTO:0000289
- shortlived_CD4_HTC: symbol sl_CD4_HTC; initial 0; BTO:0002417
- func_CD4_HTC: initial 0; BTO:0002417
- shortlived_TRegs: symbol sl_TRegs; initial 0; BTO:0004520
- unlicensed_DC: symbol ul_DC; initial 0; BTO:0002042
- licensed_DC: symbol l_DC; initial 1e-05; BTO:0002042. Concentration is in ng/ml
- func_TRegs: initial 0; BTO:0004520
- IL2: initial 0; UniProt P60568 IL2
- TGFb: initial 0; UniProt P01137 TGFB1
- IL10: initial 0; UniProt P22301 IL10
- MemTcell: symbol M; initial 1e+07; NCIT:C104082. Unit is number of Cells.
- MemHelperTcells: symbol Mh; initial 6e+06; NCIT:C12538. Unit is number of Cells and its 0.3 of M
- MemEffectorCells: symbol Me; initial 3e+06; NCIT:C126419. Unit is number of Cells and its 0.6 of M
- RegMemTcell: symbol Mr; initial 1e+06; NCIT:C104082. Unit is number of Cells and its 0.1 of M

Reactions
1. Tumor_Growth: Source => Tumorcells
   rate = MISC * equation_for_Tumor_Growth_1(P, Tumorcells, gamma, gamma1, m)
2. Tumor_Cell_Killing: Tumorcells => Sink
   modifiers: func_CD8_ETC (raises the rate), func_TRegs (lowers the rate), TGFb (lowers the rate)
   rate = MISC * equation_for_Tumor_Kill_1(S1, TGFb, Tx, func_CD8_ETC, func_TRegs, k2, k3, r0)
3. unlicensed_DC Production: Source => unlicensed_DC
   modifiers: IL10 (lowers the rate), func_TRegs (lowers the rate)
   rate = MISC * equation_for_unlicensed_DC_production_1(I1, IL10, R1, Tx, alpha, func_TRegs)
4. Dendritic Cell Licensing: unlicensed_DC => licensed_DC
   modifier: MemHelperTcells
   rate = MISC * equation_for_Dendritic_cell_licensing_1(Mh, lambda, ul_DC)
5. shortlived_TRegs Degradation: shortlived_TRegs => Sink
   rate = MISC * deltaA * sl_TRegs
6. IL2 Production: Source => IL2
   modifiers: shortlived_CD4_HTC (raises the rate), TGFb (lowers the rate), IL10 (lowers the rate)
   rate = MISC * equation_for_IL2_production_1(I2, IL10, S4, TGFb, pc, sl_CD4_HTC)
7. IL2 Degradation: IL2 => Sink
   rate = MISC * equation_for_IL2_Degradation_1(IL2, tc)
8. TGFb Production: Source => TGFb
   modifiers: func_TRegs (raises the rate), Tumorcells (raises the rate)
   rate = MISC * equation_for_TGF_beta_Production_1(Tx, func_TRegs, p1, p2)
9. TGFb Degradation: TGFb => Sink
   rate = MISC * equation_for_TGF_beta_Degradation_1(TGFb, ts)
10. IL10 Production: Source => IL10
   modifiers: func_TRegs (raises the rate), Tumorcells (raises the rate)
   rate = MISC * equation_for_IL10_production_1(Tx, func_TRegs, p3, p4)
11. IL10 Degradation: IL10 => Sink
   rate = MISC * equation_for_IL10_degradation_1(IL10, t1)
12. unlicensed_DC Degradation: unlicensed_DC => Sink
   rate = MISC * deltaU * ul_DC
13. licensed_DC Degradation: licensed_DC => Sink
   rate = MISC * deltaD * l_DC
14. shortlived_CD8_ETC Production: Source => shortlived_CD8_ETC
   modifiers: MemEffectorCells (raises the rate), MemTcell (lowers the rate), licensed_DC (raises the rate)
   rate = MISC * equation_for_short_lived_CD8_production_1(M, Me, alpha1, k4, l_DC)
   ETC= Effector T cells
15. shortlived_CD8_ETC Degradation: shortlived_CD8_ETC => Sink
   rate = MISC * deltaA * sl_CD8_ETC
16. func_CD8 ETC Production: Source => func_CD8_ETC
   modifiers: shortlived_CD8_ETC (raises the rate), IL2 (raises the rate), TGFb (lowers the rate)
   rate = MISC * equation_for_fully_functional_CD8_production_1(C1, IL2, S2, TGFb, alpha2, sl_CD8_ETC)
17. func_CD8 ETC Degradation: func_CD8_ETC => Sink
   rate = MISC * deltaE * func_CD8_ETC
18. shortlived_CD4_HTC Production: Source => shortlived_CD4_HTC
   modifiers: MemHelperTcells (raises the rate), MemTcell (lowers the rate), unlicensed_DC (raises the rate), licensed_DC (raises the rate)
   rate = MISC * equation_for_short_lived_CD4_HTC_production_1(M, Mh, alpha3, k4, l_DC, ul_DC)
19. shortlived_CD4_HTC Degradation: shortlived_CD4_HTC => Sink
   rate = MISC * deltaA * sl_CD4_HTC
20. func_CD4 HTC Production: Source => func_CD4_HTC
   modifiers: shortlived_CD4_HTC (raises the rate), IL2 (raises the rate), TGFb (lowers the rate)
   rate = MISC * equation_for_fully_functional_CD4_HTC_1(C1, IL2, S2, TGFb, alpha4, sl_CD4_HTC)
21. shortlived_TRegs Production: Source => shortlived_TRegs
   modifiers: RegMemTcell (raises the rate), MemTcell (lowers the rate), licensed_DC (raises the rate)
   rate = MISC * equation_for_short_lived_TReg_production_1(M, Mr, alpha5, k4, l_DC)
22. func_TRegs Production from CD4: func_CD4_HTC => func_TRegs
   modifiers: TGFb (raises the rate), func_CD4_HTC
   rate = MISC * equation_for_fully_functional_TRegs_production_by_CD4_HTC_1(S3, TGFb, alpha7, func_CD4_HTC)
23. func_CD4_HTC Degradation: func_CD4_HTC => Sink
   rate = MISC * deltaH * func_CD4_HTC
24. func_TRegs Degradation: func_TRegs => Sink
   rate = MISC * deltaR * func_TRegs
25. func_TRegs Production from sl_TRegs: Source => func_TRegs
   modifiers: IL2 (raises the rate), shortlived_TRegs (raises the rate)
   rate = MISC * equation_for_fully_functional_TRegs_production_by_sl_TRegs_1(C1, IL2, alpha6, sl_TRegs)

Rules and equations
- gamma1 = gamma * T1^(m - 1)
- Tx = Tumorcells / (1 + (Tumorcells^(1 - n) / k1)^P)^(1 / P)
- log_Tumor = ln(Tumorcells)
- log_effector = ln(func_CD8_ETC)
- log_Treg = ln(func_TRegs)
- Treg_origin_fraction_CD4 = func_TRegs_Production_from_CD4 / (func_TRegs_Production_from_CD4 + func_TRegs_Production_from_sl_TRegs)
- Treg_origin_fraction_Treg = func_TRegs_Production_from_sl_TRegs / (func_TRegs_Production_from_CD4 + func_TRegs_Production_from_sl_TRegs)

Functions
- equation_for_Tumor_Growth_1(P, Tumorcells, gamma, gamma1, m) = Tumorcells / ((1 / gamma1)^P + (Tumorcells^(1 - m) / gamma)^P)^(1 / P)
- equation_for_Tumor_Kill_1(S1, TGFb, Tx, func_CD8_ETC, func_TRegs, k2, k3, r0) = r0 * Tx / (1 + k2 * Tx / func_CD8_ETC) * 1 / ((1 + k3 * func_TRegs / func_CD8_ETC) * (1 + TGFb / S1))
- equation_for_unlicensed_DC_production_1(I1, IL10, R1, Tx, alpha, func_TRegs) = alpha * Tx / ((1 + IL10 / I1) * (1 + func_TRegs / R1))
- equation_for_Dendritic_cell_licensing_1(Mh, lambda, ul_DC) = lambda * ul_DC / (1 + ul_DC / Mh)
- equation_for_IL2_production_1(I2, IL10, S4, TGFb, pc, sl_CD4_HTC) = pc * sl_CD4_HTC / ((1 + TGFb / S4) * (1 + IL10 / I2))
- equation_for_IL2_Degradation_1(IL2, tc) = IL2 / tc
- equation_for_TGF_beta_Production_1(Tx, func_TRegs, p1, p2) = p1 * func_TRegs + p2 * Tx
- equation_for_TGF_beta_Degradation_1(TGFb, ts) = TGFb / ts
- equation_for_IL10_production_1(Tx, func_TRegs, p3, p4) = p3 * func_TRegs + p4 * Tx
- equation_for_IL10_degradation_1(IL10, t1) = IL10 / t1
- equation_for_short_lived_CD8_production_1(M, Me, alpha1, k4, l_DC) = alpha1 * Me / (1 + k4 * M / l_DC)
- equation_for_fully_functional_CD8_production_1(C1, IL2, S2, TGFb, alpha2, sl_CD8_ETC) = alpha2 * sl_CD8_ETC * IL2 / ((1 + TGFb / S2) * (C1 + IL2))
- equation_for_short_lived_CD4_HTC_production_1(M, Mh, alpha3, k4, l_DC, ul_DC) = alpha3 * Mh / (1 + k4 * M / (ul_DC + l_DC))
- equation_for_fully_functional_CD4_HTC_1(C1, IL2, S2, TGFb, alpha4, sl_CD4_HTC) = alpha4 * sl_CD4_HTC * IL2 / ((1 + TGFb / S2) * (C1 + IL2))
- equation_for_short_lived_TReg_production_1(M, Mr, alpha5, k4, l_DC) = alpha5 * Mr / (1 + k4 * M / l_DC)
- equation_for_fully_functional_TRegs_production_by_CD4_HTC_1(S3, TGFb, alpha7, func_CD4_HTC) = alpha7 * func_CD4_HTC * TGFb / (S3 + TGFb)
- equation_for_fully_functional_TRegs_production_by_sl_TRegs_1(C1, IL2, alpha6, sl_TRegs) = alpha6 * sl_TRegs * IL2 / (C1 + IL2)

Parameters
gamma = 333 1/ms; m = 0.5 1; k1 = 100 1; n = 0.6666 1; P = 3 1; deltaU = 0.14 1/ms; deltaD = 0.5 1/ms; deltaA = 0.2 1/ms; deltaE = 1 1/ms; deltaH = 0.1 1/ms; deltaR = 0.1 1/ms; k2 = 1.2 1
T1 = 1e+06; alpha = 6.31e-05 1/ms; r0 = 0.9 1/ms; k3 = 11 1; S1 = 3.5 pg/l; alpha1 = 23 1/ms; k4 = 0.33 1; lambda = 0.5 1/ms; I1 = 0.4 pg/l; alpha6 = 2.1 1/ms; alpha7 = 0.022 1/ms; C1 = 0.3 pg/l
S2 = 2.9 pg/l; S3 = 1.7 pg/l; pc = 1.7e-05; p1 = 1.8e-08; p2 = 1.1e-07; R1 = 2e+07; alpha2 = 16 1/ms; alpha3 = 9.9 1/ms; alpha4 = 1.9 1/ms; alpha5 = 5.1 1/ms; p3 = 1.4e-08; p4 = 1.3e-10
S4 = 0.9 pg/l; tc = 0.08 ks; ts = 0.07 ks; t1 = 0.05 ks; I2 = 0.75 pg/l